MNXR154816: Sulfoquinovosyl diacylglycerol-2-O-acyl transferase (20:5(5Z,8Z,11Z,14Z,17Z)/16:0)(SQDG-2-O-20:5(5Z,8Z,11Z,14Z,17Z))

Reaction: 1-(5Z,8Z,11Z,14Z,17Z)-Eicosapentaenoyl-sn-glycerol-3-phosphate (MNXM1091660) + Sulfoquinovosyl diacylglycerol(20:5(5Z,8Z,11Z,14Z,17Z)/16:0) (MNXM1094139) = 2-O-acyl-sulfoquinovosyl diacylglycerol(20:5(5Z,8Z,11Z,14Z,17Z)/16:0/2-O-20:5(5Z,8Z,11Z,14Z,17Z)) (MNXM1092585) + sn-glycerol 3-phosphate (MNXM66)
Not balanced or not checked.
Compounds:
- 1-(5Z,8Z,11Z,14Z,17Z)-Eicosapentaenoyl-sn-glycerol-3-phosphate (MNXM1091660; biggM:1eicos58111417eg3p)
- Sulfoquinovosyl diacylglycerol(20:5(5Z,8Z,11Z,14Z,17Z)/16:0) (MNXM1094139; biggM:sqdg205n3160)
- 2-O-acyl-sulfoquinovosyl diacylglycerol(20:5(5Z,8Z,11Z,14Z,17Z)/16:0/2-O-20:5(5Z,8Z,11Z,14Z,17Z)) (MNXM1092585; biggM:asq205n31602o205n3)
- sn-glycerol 3-phosphate (MNXM66; chebi:57597), C3H7O6P, charge -2, SMILES O=P([O-])([O-])OC[C@H](O)CO

The same reaction in each source database:
- BiGG ASQ_EPA_PALM_2OEPA_h (Sulfoquinovosyl diacylglycerol-2-O-acyl transferase (20:5(5Z,8Z,11Z,14Z,17Z)/16:0)(SQDG-2-O-20:5(5Z,8Z,11Z,14Z,17Z))): Glycerol 3-phosphate + 2-O-acyl-sulfoquinovosyl diacylglycerol(20:5(5Z,8Z,11Z,14Z,17Z)/16:0/2-O-20:5(5Z,8Z,11Z,14Z,17Z)) = 1-(5Z,8Z,11Z,14Z,17Z)-Eicosapentaenoyl-sn-glycerol-3-phosphate + Sulfoquinovosyl diacylglycerol(20:5(5Z,8Z,11Z,14Z,17Z)/16:0)
